Selection of Fusarium Trichothecene Toxin Genes for Molecular Detection Depends on TRI Gene Cluster Organization and Gene Function
Selection of Fusarium Trichothecene Toxin Genes for Molecular Detection Depends on TRI Gene Cluster Organization and Gene Function. Ria T. Villafana, et al. Toxins (Basel). 2019 Jan;11(1):36. PMC6357111, F3a

(a–e) Proposed pathways of trichothecene biosynthesis (pathways were built using ChemBioDraw Ultra software v.12.0). Genes encoding an enzymatic step are identified in red and enzymes that catalyze the reaction are identified in blue. Reactions in which a compound participates as a substrate are indicated in purple. *, a reduced [NADPH-hemoprotein reductase]; **, an oxidized [NADPH-hemoprotein reductase]. Dashed arrows indicate steps for which the gene function remains to be elucidated. Pathways were accessed on the MetaCyc Metabolic Pathway public database, super-pathway of trichothecene biosynthesis [https://biocyc.org/META/NEW-IMAGE?type=PATHWAY&object=PWY-7715&detail-level=1] [].

Possible Homo sapiens genes, matched automatically to the figure's text: KLK15
